An enzyme

## Reactions in KEGG
ATP + [Protein]-L-serine <=> ADP + [Protein]-O-phospho-L-serine (R13188)
ATP + [Protein]-L-threonine <=> ADP + [Protein]-O-phospho-L-threonine (R13189)

This enzyme is NEK9 subfamily protein kinase.
EC 2.7.11.38
Also called: NEK9 subfamily kinase (misleading); serine/threonine-protein kinase Nek9; NEK9 (gene name); NERCC1 (gene name)

## Orthologs
serine/threonine-protein kinase Nek9 (NEK9, NERCC1, K20878): human NEK9
